MED25 (mediator complex subunit 25)
Signalling relations curated in SPIKE. Organism: Homo sapiens.

- Interacts with: ABL1 [PMID 19290556]; NR3C1 (Y2H) [PMID 17641689]; MED19 (Y2H) [PMID 17145710]; MED29 (Y2H) [PMID 17145710]; MED9 (Y2H) [PMID 17145710]; THRB (Y2H) [PMID 17641689]; MED10 (Y2H) [PMID 17145710]; MED26 (Y2H) [PMID 17145710]; LCK [PMID 19290556]; RXRA (IP) [PMID 17641689]; RARA (Y2H) [PMID 17641689]; MED4 [PMID 14638676]